MNXR168617: reaction in the MetaNetX namespace

Reaction: (9Z)-octadecenoate (MNXM1364393) + H(+) (MNXM1) + 2-(9Z-octadecenoyl)-sn-glycero-3-phosphate (MNXM738749) = 1,2-di-(9Z-octadecenoyl)-sn-glycero-3-phosphate (MNXM737147) + H2O (WATER)
Mass and charge balanced.

The same reaction in each source database:
- Rhea 45128: 1,2-di-(9Z-octadecenoyl)-sn-glycero-3-phosphate + H2O = 2-(9Z-octadecenoyl)-sn-glycero-3-phosphate + (9Z)-octadecenoate + H(+)
